Isovaleryl-CoA dehydrogenase, mitochondrial (gene IVD, UniProt P26440, HMDBP00166, locus 15q14-q15); also called IVD

Organism: Homo sapiens
EC: 1.3.8.4, 1.3.8.1
Location: Mitochondrion matrix
General function: Involved in acyl-CoA dehydrogenase activity
Domains: Acyl-CoA_dh_1 (PF00441), Acyl-CoA_dh_M (PF02770), Acyl-CoA_dh_N (PF02771)

Reactions:
Isovaleryl-CoA+electron-transfer flavoprotein = 3-Methylcrotonyl-CoA+reduced electron-transfer flavoprotein (experimental data)
reaction R04095 (experimental data)

Pathways:
2-Methyl-3-Hydroxybutryl CoA Dehydrogenase Deficiency (SMP00137); 3-Hydroxy-3-Methylglutaryl-CoA Lyase Deficiency (SMP00138); 3-hydroxyisobutyric acid dehydrogenase deficiency (SMP00521); 3-hydroxyisobutyric aciduria (SMP00522); 3-Methylcrotonyl Coa Carboxylase Deficiency Type I (SMP00237); 3-Methylglutaconic Aciduria Type I (SMP00139); 3-Methylglutaconic Aciduria Type III (SMP00140); 3-Methylglutaconic Aciduria Type IV (SMP00141); Beta-Ketothiolase Deficiency (SMP00173); Isobutyryl-coa dehydrogenase deficiency (SMP00523); Isovaleric acidemia (SMP00524); Isovaleric Aciduria (SMP00238); L-leucine degradation; Maple Syrup Urine Disease (SMP00199); Methylmalonate Semialdehyde Dehydrogenase Deficiency (SMP00384); Methylmalonic Aciduria (SMP00200); Propionic Acidemia (SMP00236); Valine, leucine and isoleucine degradation (map00280); Valine, leucine and isoleucine degradation (map00280); Valproic Acid Metabolism Pathway (SMP00635)

Associated metabolites:
Isovaleryl-CoA; 3-Methylcrotonyl-CoA; FAD; Cer(d18:1/16:0); FADH; Palmityl-CoA; Heptadecanoyl CoA; Stearoyl-CoA; Eicosanoyl-CoA; Acetyl-CoA; Propionyl-CoA; Butyryl-CoA; Pentanoyl-CoA; Heptanoyl-CoA; Octanoyl-CoA; Nonanoyl-CoA; Decanoyl-CoA (n-C10:0CoA); Undecanoyl-CoA; Lauroyl-CoA; Tetracosanoyl-CoA; Crotonoyl-CoA; Glutaconyl-CoA; trans-2-Hexenoyl-CoA; (2E)-Octenoyl-CoA; (2E)-Decenoyl-CoA; (2E)-Tetradecenoyl-CoA; 3Z-dodecenoyl-CoA; (2E)-Dodecenoyl-CoA; Isobutyryl-CoA; 2-Methylhexanoyl-CoA; Pristanoyl-CoA; 2-Methylbutyryl-CoA; Acrylyl-CoA; (2E)-Hexadecenoyl-CoA; trans-Octadec-2-enoyl-CoA; Hexanoyl-CoA

Gene Ontology:
Biological process: cellular nitrogen compound metabolic process; leucine catabolic process
Cellular component: mitochondrial membrane; mitochondrial matrix
Function: oxidoreductase activity; fad or fadh2 binding; oxidoreductase activity, acting on the ch-ch group of donors; acyl-coa dehydrogenase activity; adenyl nucleotide binding; purine nucleoside binding; catalytic activity; binding; nucleoside binding
Molecular function: isovaleryl-CoA dehydrogenase activity; flavin adenine dinucleotide binding; acyl-CoA dehydrogenase activity
Process: metabolic process; oxidation reduction

References:
PMID 14702039, PMID 15489334, PMID 19608861, PMID 12665801, PMID 2318964, PMID 10677295, PMID 8468053, PMID 1310317, PMID 7640268, PMID 9214289, PMID 2063866, PMID 9665741